# (S)-2-Methylamino-1-phenylpropan-1-one
KEGG compound C22263
Also called: (S)-Methcathinone

## Properties
  Formula: C10H13NO
  Exact mass: 163.0997
  Mol weight: 163.22

## Reactions
  (+)-(1S,2S)-Pseudoephedrine + NAD+ <=> (S)-2-(Methylamino)-1-phenylpropan-1-one + NADH + H+ (R12522, EC 1.1.1.422)
  Ephedrine + NAD+ <=> (S)-2-Methylamino-1-phenylpropan-1-one + NADH + H+ (R12560, EC 1.1.1.423)

## Classification
  Narcotics and psychotropics in Japan [br08308.html] > Narcotics by Cabinet Order Article 1 (163 substances)

## Cross-references
  CAS: 112117-24-5
  PubChem: 405226438
  ChEBI: 145808
